Increased, circulating estrogen levels leads to Hyperplasia, Mammary gland
Key event relationship 1113, AOP-Wiki
Upstream event: Increased, circulating estrogen levels
Downstream event: Hyperplasia, Mammary gland

Part of:
- GnRH pulse disruption leading to mammary adenomas and carcinomas in the SD rat. (AOP 168)